Signaling pathway regulation of the differentiations of adipocytes and osteoblasts
Lipid metabolism disorders and bone dysfunction-interrelated and mutually regulated (Review). LI TIAN, et al. Mol Med Rep. 2015 Jul;12(1):783-794. PMC4438959, F1

Signaling pathway regulation of the differentiations of adipocytes and osteoblasts. Adipocytes and osteoblasts are derived from a common MSC pool. The balance of adipocyte and osteoblast differentiation requires communication between extracellular stimuli, as well as a coordinated network of receptors and transcription factors in the nucleus, including the RANKL/RANK/OPG and Wnt/β-catenin signaling pathway, along with PPARγ. Disordered lipid metabolism disorder may result in an increase in oxidized lipids. Oxidized lipids promote the differentiation of adipocytes and inhibit that of osteoblasts, by activating PPARγ. The sFRP-1 binds to the Wnt receptor and blocks the Wnt signaling pathway, thereby inhibiting osteoblast differentiation and promoting adipocyte differentiation. The low-activity Wnt signaling pathway in BMSCs enhances adipocyte differentiation by upregulating C/EBPα and PPARγ, whereas it suppresses osteoblast differentiation by downregulating Runx2 expression. Furthermore, low activity of the Wnt signaling pathway in osteoblasts down-regulates the expression of OPG, which leads to the enhancement of bone resorption by enforcing RANKL-induced osteoclastic differentiation based on the RANKL/RANK/OPG pathway. These changes ultimately increase bone fat deposition and promote the development of osteoporosis. MSC, mesenchymal stem cell; RANKL, receptor activator for nuclear factor κB ligand; OPG, osteoprotegerin, BMSC, bone marrow stromal cell; C/EBPα, CCAAT-enhancer binding proteins α; PPARγ, peroxisome proliferator-activated receptor γ; sFRP-1, secreted frizzled-related protein 1; Runx2, runt-related protein 2.

Candidate Homo sapiens genes, from OCR of the figure and alias matching: WNT5B, WNT7B, WNT10A, TNFRSF11B, WNT3A, TNFSF11, WNT9A, WNT9B, TNFRSF11A, WNT6, WNT7A, CD36, WNT8A, WNT8B, WNT4, RUNX2, WNT11, WNT16, WNT2B, WNT10B, WNT1, WNT2, SFRP1, WNT5A, WNT3
